DTTP biosynthesis in Shewanella loihica (strain ATCC BAA-1088 / PV-4)

Class: Pyrimidine metabolism

Member: Thymidylate synthase, gene thyA (Shew_1041), UniProt A3QBR4, EC 2.1.1.45
  dUMP + (6R)-5,10-methylene-5,6,7,8-tetrahydrofolate = 7,8-dihydrofolate + dTMP [RHEA:12104]
  Location: Cytoplasm
  Evidence for the pathway: by sequence model
